Polymorphous corneal dystrophy
Organism: Homo sapiens
Source: DisGeNet, disease

Members (4):
1. COL8A2, OVOL2, VSX1, ZEB1